Curated chemical-gene interactions, Comparative Toxicogenomics Database
Organism: Mus musculus

The compound results in increased activity of protein:
- Nfe2l2, Nr1i3 (PMID 30203046)

Compound: Penicillins (MeSH D010406)
